MNXR195129: ureidoglycolate lyase

Reaction: 1-Naphthaleneacetamide + glyoxylate = 1-Naphthylacetyl-alpha-hydroxyglycine
Not balanced or not checked.
EC numbers: 4.3.2.3 (ureidoglycolate lyase)

The same reaction in each source database:
- SABIO-RK 15743: 1-Naphthylacetyl-alpha-hydroxyglycine = Glyoxylate + 1-Naphthaleneacetamide
